Reaction: 2 NADP+ + 2 10-Hydroxygeraniol <-> 2 H+ + 2 NADPH + 10-Oxogeraniol + 10-Hydroxygeranial (SABIO-RK)
MetaNetX Reaction: MNXR131644

Rauvolfia serpentina: 8-hydroxygeraniol dehydrogenase (EC 1.1.1.324). Source: Acyclic monoterpene primary alcohol:NADP+ oxidoreductase of Rauwolfia serpentina cells: the key enzyme in biosynthesis of monoterpene alcohols (PMID 1864846).
  - 10-Hydroxygeraniol + NADP+ => 10-Hydroxygeranial + H+ + NADPH + 10-Oxogeraniol; tissue cell culture; rate law Ordered Bi Bi; pH 9, 25 °C; Km(10-Hydroxygeraniol) 0.0007 M, concentration(10-Hydroxygeraniol) 0 to 0.002 M, concentration(NADP+) 0.0004 M, Vmax 1.033e-05 mol s^-1 g^-1
  - 10-Hydroxygeraniol + NADP+ => NADPH + 10-Oxogeraniol + H+ + 10-Hydroxygeranial; tissue cell culture; inhibited by Menthol; rate law Competitive inhibition; pH 9, 25 °C; concentration(NADP+) 0.0004 M, Ki(Menthol) 0.00053 M, concentration(10-Hydroxygeraniol) 0.002 M